YEH2 (SGD:S000004010)
Organism: Saccharomyces cerevisiae S288C
Type: Gene Ontology causal activity model

Annotated activities:
- YEH2 acts in sterol metabolic process [mutant phenotype: PMID 15632184]
- YEH2 acts in cell wall mannoprotein biosynthetic process [mutant phenotype: PMID 14587103]
- YEH2 has sterol ester esterase activity [mutant phenotype: PMID 15632184]
Other statements:
- YEH2 (located in cell periphery) [high throughput direct assay: PMID 26928762]
- YEH2 (located in membrane) [direct assay: PMID 15713625]
- YEH2 (located in plasma membrane) [direct assay: PMID 15632184]